# BEST3
Organism: Homo sapiens
Identifier: Q8N1M1
Protein name: Bestrophin-3

Regulation collected from pathway and interaction resources:
1. AR (Androgen receptor) regulates transcription of BEST3 [HTRIdb; PMID 20610535]

Intercellular roles and location: ion channel, plasma membrane, transmembrane, transporter